Candidate Homo sapiens genes, from OCR of the figure and alias matching: CD44, HK2, MIF, NOX4

Caption: Context-dependent modulation of angiogenesis by Toxoplasma gondii. Under hypoxic conditions, the parasite promotes proangiogenic signaling through the HIF-1α, VEGF, and MAPK pathways, supporting intracellular survival. In contrast, Th1-driven immune responses (IFN-γ and TNF-α) and oxidative stress (NO and ROS) can inhibit angiogenesis and tumor growth. Additionally, extracellular matrix remodeling (MMP, CD44) and immune cell modulation contribute to vascular and tissue alterations
Paper: Parasites as Modulators of Angiogenesis: Implications for Vascular Biology and Pathogenesis. Tonathiu Rodríguez, et al. Pathogens. 2026 Apr;15(4). PMC13119193, F3
Pathway figure: Context-dependent modulation of angiogenesis by Toxoplasma gondii
